L-asparagine biosynthesis in Streptococcus pyogenes serotype M2 (strain MGAS10270)

Class: Amino-acid biosynthesis

Sub-pathway: L-asparagine from L-aspartate (ammonia route)
Step 1 of 1: Aspartate--ammonia ligase, gene asnA (MGAS10270_Spy1284), UniProt Q1JFZ5, EC 6.3.1.1
  L-aspartate + NH4(+) + ATP = L-asparagine + AMP + diphosphate + H(+) [RHEA:11372]
  Location: Cytoplasm
  Evidence for the pathway: by sequence model
